Reaction: 2 beta-D-Glucan = Beta-D-glucan-w-C-3-substitution + H2O
Not balanced or not checked.

The same reaction in each source database:
- ModelSEED: H2O + Beta-D-glucan-w-C-3-substitution = 2 Beta-D-Glucans

Names: endo-1,3(4)-beta-glucanase
EC numbers: 3.2.1.6 (endo-1,3(4)-beta-glucanase)
Source identifiers: ModelSEED rxn47228
MetaNetX MNXR187338
